An enzyme class
Reactions measured:
- NAD+ + D-Mannitol <-> NADH + H+ + D-Fructose
- NADP+ + D-Mannitol <-> H+ + NADPH + D-Fructose

EC 1.1.1.67, mannitol 2-dehydrogenase (SABIO-RK enzyme)
Other names: D-mannitol:NAD+ 2-oxidoreductase; D-mannitol dehydrogenase; mannitol dehydrogenase
Class: Oxidoreductases > Acting on the CH-OH group of donors > With NAD(+) or NADP(+) as acceptor